Biosynthetic manifold illustrating the proposed mechanism of FPP cyclization reactions catalyzed by EIZS and its site-specific mutants
Reprogramming the Chemodiversity of Terpenoid Cyclization by Remolding the Active Site Contour of epi-Isozizaene Synthase. Ruiqiong Li, et al. Biochemistry. 2014 Feb 25;53(7):1155-1168. PMC3985761, F3

Biosynthetic manifold illustrating the proposed mechanism of FPP cyclization reactions catalyzed by EIZS and its site-specific mutants. The product numbering is identical to that in Figure . The predominant products of wild-type EIZS and certain EIZS mutants are highlighted in cyan and blue boxes, respectively, and side products are highlighted in yellow boxes; product percentages are listed in Table . For the sake of clarity, farnesene isomers 2 and 3 generated at low levels (1%) by wild-type EIZS are not shown, nor is acora-3,5-diene (14) generated at low levels (2%) by F95V EIZS. With regard to product stereochemistry, it should be noted that the determination of the absolute configuration of the (+)-epi-isozizaene produced by EIZS has been previously reported. Although the absolute configurations of (+)-prezizaene (16) and (+)-zizaene (17) produced by EIZS mutants have not been directly determined, they can be provisionally assigned from the natural cyclization mechanism, because they represent simple late-stage diversions of the pathway. By contrast, generation of both enantiomers of β-cedrene (12) has been directly determined for F198L EIZS by direct chiral GC–MS comparison with authentic standards, as described in the text. The formation of both (−)- and (+)-12 requires that EIZS or its mutants be capable of generating both the (7S)- and (7R)-homobisabolyl cations, as shown. The absolute configurations of the remaining aberrant sesquiterpene cyclization products have not been determined and are arbitrarily illustrated for (Z)-α-bisabolene (5), β-curcumene (6), sesquisabinene A (7), sesquiphellandrene (8), epi-β-santalene (9), epi-zonarene (10), (−)-α-cedrene (11), β-acoradiene (13), and helifolene (15). Formation of the enantiomers of any of these compounds can readily be accommodated by simple variations of the mechanistic scheme.
